Progress in understanding the role of lncRNA in programmed cell death
Progress in understanding the role of lncRNA in programmed cell death. Na Jiang, et al. Cell Death Discov. 2021;7:30. PMC7870930, Fig. 4

The related lipid peroxidation pathway mediated by GPX4 plays an important role in inhibiting ferroptosis. System Xc—is a cystine/glutamate antiporter that transports intracellular Glu to the outside of the cell and transfers extracellular Cys2 into the cell. Then, Cys2 is converted into Cys for the synthesis of GSH. GPX4 converts GSH into oxidized GSSG and reduces cytotoxic lipid peroxide (L-OOH) to the corresponding alcohol (L-OH), which ultimately reduces ROS accumulation. On the other hand, Fe3+ enters the cell and is reduced to Fe2+ by the iron oxidoreductase STEAP3. Then, DMT1 causes Fe2+ release from the endosome, leading to ROS accumulation, which in turn leads to lipid peroxidation and ferroptosis. IRP2 (IREB2) can inhibit the ubiquitination of TfR1 and divalent metal transporter 1 (DMT1) to increase cellular iron uptake and promote ferroptosis.

Text mining of the figure suggests these Homo sapiens genes: IREB2, STEAP3, GPX4
